Pathway figure: Role of cytokines in mediating communication between immune cells
Paper: Immune Reconstitution Disorders: Spotlight on Interferons. Hesham Mohei, et al. Int J Biomed Investig. ;2(1):119. PMC7470101, F1
Text mining of the figure suggests these Homo sapiens genes: IL6, IL32, IL22, IL26, IFNG, IL4, IL13, IL2, IL20, IL3, IL15, IL27, IL18, IL7, IL10, IFNB1, IL5, IL24, IL25, IL21

Caption: Role of cytokines in mediating communication between immune cells. Cytokines mediate cross-regulation of numerous signaling pathways between innate and adaptive immune cells. Outward arrows represent cytokine release. Point arrows represent cytokine activation function. The dull arrows represent cytokine inhibitory function. Cell’s names are shown in boxes. Interferons are highlighted in dark grey. This network diagram was built using Qiagen Pathway Assistant software.
